Laminin-121 complex
Organism: Homo sapiens
Complex Portal accession: CPX-1772
Also called: LM-121; Laminin-3 complex; S-laminin
Assembly: Heterotrimer.

Major component of basment membranes which binds to cells via a high affinity, cell-surface receptor. Role in the attachment, migration and organization of cells into tissues during embryonic development by interacting with other extracellular matrix components.

Properties: Complex glycoprotein, consisting of three different polypeptide chains (alpha, beta, gamma), which are bound to each other by disulfide bonds into a cross-shaped molecule comprising one long and three short arms with globules at each end.

Gene Ontology: laminin-3 complex (GO:0005608); extracellular matrix structural constituent (GO:0005201); regulation of cell migration (GO:0030334); regulation of embryonic development (GO:0045995); regulation of cell adhesion (GO:0030155)

Components:
1. LAMC1 (Laminin subunit gamma-1, UniProt P11047), 1 copy
2. LAMA1 (Laminin subunit alpha-1, UniProt P25391), 1 copy
3. LAMB2 (Laminin subunit beta-2, UniProt P55268), 1 copy

Reactome: R-HSA-2328169
Evidence: biological system reconstruction evidence based on inference from background scientific knowledge used in manual assertion (ECO:0005547)
References: PMID 17453709